MNXR170173: [butirosin acyl-carrier protein]--L-glutamate ligase

Reaction: holo-[BtrI ACP] + ATP + L-glutamate = gamma-L-glutamyl-[BtrI ACP] + ADP + phosphate
Not balanced or not checked.
Compounds:
- holo-[BtrI ACP] (MNXM1090718; rheaG:13741)
- ATP (MNXM3; chebi:30616), C10H12N5O13P3, charge -4, SMILES NC1=NC=NC2=C1N=CN2[C@@H]1O[C@H](COP(=O)([O-])OP(=O)([O-])OP(=O)([O-])[O-])[C@@H](O)[C@H]1O
- L-glutamate (MNXM741173; chebi:29985), C5H8NO4, charge -1, SMILES [NH3+][C@@H](CCC(=O)[O-])C(=O)[O-]
- gamma-L-glutamyl-[BtrI ACP] (MNXM1090719; rheaG:13742)
- ADP (MNXM40333; chebi:456216), C10H12N5O10P2, charge -3, SMILES NC1=NC=NC2=C1N=CN2[C@@H]1O[C@H](COP(=O)([O-])OP(=O)([O-])[O-])[C@@H](O)[C@H]1O
- phosphate (MNXM9; chebi:43474), HO4P, charge -2, SMILES [H]OP(=O)([O-])[O-]
EC numbers: 6.2.1.39 ([butirosin acyl-carrier protein]--L-glutamate ligase)

The same reaction in each source database:
- Rhea 53948: holo-[BtrI ACP] + L-glutamate + ATP = gamma-L-glutamyl-[BtrI ACP] + ADP + phosphate
